Reaction: H2O + Talampicillin <-> Substituted beta-amino acid (SABIO-RK)
MetaNetX Reaction: MNXR129514

Aeromonas hydrophila: beta-lactamase (EC 3.5.2.6).
  - Talampicillin + H2O => Substituted beta-amino acid; rate law Michaelis-Menten; recombinant; pH 6.5, 30 °C; kcat 0.04 s^-1, Km(Talampicillin) 9e-05 ± 1e-05 M, kcat/Km(Talampicillin) 500 M^-1 s^-1
Stenotrophomonas maltophilia: beta-lactamase (EC 3.5.2.6).
  - Talampicillin + H2O => Substituted beta-amino acid; rate law Michaelis-Menten; pH 6.5, 30 °C; kcat 220 s^-1, Km(Talampicillin) 0.00016 ± 5e-06 M, kcat/Km(Talampicillin) 6.5e+05 M^-1 s^-1